Thrombocytopenia-absent radius syndrome
KEGG disease H01847
Also called: TAR syndrome
Category: Congenital malformation

Thrombocytopenia-absent radius (TAR) syndrome is a rare autosomal recessive syndrome characterized by severe thrombocytopenia and bilateral defects in development of the radii at birth but with preservation of the thumb. Other physical abnormalities have been reported such as ulnar and humeral deformities, rib and cervical anomalies, cardiac lesions (usually septal defects), gastrointestinal and genitourinary abnormalities. Cow's milk allergy is highly prevalent in patients with TAR syndrome. TAR syndrome is caused by the compound (bi-allelic) inheritance of one of two noncoding single-nucleotide variants and a null allele in RBM8A. Clinical management is based on presentation, with platelet transfusions as required for thrombocytopenia and orthopedic intervention for functional optimization of upper limbs.

[Genes]
- RBM8A (RNA binding motif protein 8A)

[Networks]
- Spliceosome (nt06547)

[Classification]
- Human diseases in ICD-11 classification > 03 Diseases of the blood or blood-forming organs > Coagulation defects, purpura or other haemorrhagic or related conditions > 3B64  Thrombocytopenia
- Pathway-based classification of diseases > Replication, repair and transcription > nt06547  Spliceosome

[Cross-references]
- ICD-11: 3B64.01
- MeSH: C536940
- OMIM: 274000

[References]
- SHAW S and OLIVER RA. Congenital hypoplastic thrombocytopenia with skeletal deformaties in siblings. Blood 14:374-7 (1959)
- Hall JG et al. Thrombocytopenia with absent radius (TAR). Medicine (Baltimore) 48:411-39 (1969) PMID:4951233
- Al-Qattan MM. The Pathogenesis of Radial Ray Deficiency in Thrombocytopenia-Absent Radius (TAR) Syndrome. J Coll Physicians Surg Pak 26:912-916 (2016)
- Khincha PP and Savage SA. Neonatal manifestations of inherited bone marrow failure syndromes. Semin Fetal Neonatal Med 21:57-65 (2016) doi:10.1016/j.siny.2015.12.003
- Wilson DB et al. Inherited bone marrow failure syndromes in adolescents and young adults. Ann Med 46:353-63 (2014) doi:10.3109/07853890.2014.915579
- Albers CA et al. New insights into the genetic basis of TAR (thrombocytopenia-absent radii) syndrome. Curr Opin Genet Dev 23:316-23 (2013) doi:10.1016/j.gde.2013.02.015
